Asn(-b1)GlcNAc(4-b1)GlcNAc(4-b1)Man[(6-a1)Man[(6-a1)Man(2-a1)Man](3-a1)Man](3-a1)Man(2-a1)Man(2-a1)Man (cpd30170) in ModelSEED biochemistry

Formed in:
- H2O + Asn(-b1)GlcNAc(4-b1)GlcNAc(4-b1)Man[(6-a1)Man[(6-a1)Man(2-a1)Man](3-a1)Man(2-a1)Man](3-a1)Man(2-a1)Man(2-a1)Man <=> D-Mannose + Asn(-b1)GlcNAc(4-b1)GlcNAc(4-b1)Man[(6-a1)Man[(6-a1)Man(2-a1)Man](3-a1)Man](3-a1)Man(2-a1)Man(2-a1)Man (rxn35249)
Consumed in:
- GDP-mannose + Asn(-b1)GlcNAc(4-b1)GlcNAc(4-b1)Man[(6-a1)Man[(6-a1)Man(2-a1)Man](3-a1)Man](3-a1)Man(2-a1)Man(2-a1)Man <=> GDP + H+ + Asn(-b1)GlcNAc(4-b1)GlcNAc(4-b1)Man[(6-a1)Man[(6-a1)Man(2-a1)Man](3-a1)Man](3-a1)Man[(6-a1)Man](2-a1)Man(2-a1)Man (rxn35248)